Recon3D flux-consistent model: Arachidonic acid metabolism
Organism: Homo sapiens
41 reactions and 48 genes.

1. RE2563
   H2O + 2-Arachidonoylglycerol ⇌ H+ + Arachidonate + Glycerol  (cytosol)
   Evidence: PMID 11585048, 12023533

2. Unspecific Monooxygenase, EC 1.14.14.1
   Oxygen + Arachidonate + FADH2 → H2O + FAD + 5,6-Epoxy-8,11,14-eicosatrienoic Acid  (cytosol)
   Evidence: PMID 8651708

3. Unspecific Monooxygenase, EC 1.14.14.1
   Oxygen + Arachidonate + FADH2 → H2O + FAD + 11,12-Epoxyeicosatrienoic Acid  (cytosol)
   Evidence: PMID 8651708

4. Unspecific Monooxygenase, EC 1.14.14.1
   Oxygen + Arachidonate + FADH2 → H2O + FAD + 8,9-Epoxyeicosatrienoic Acid  (cytosol)
   Evidence: PMID 8651708

5. Unspecific Monooxygenase, EC 1.14.14.1
   Oxygen + Arachidonate + FADH2 → H2O + FAD + 14,15-Epoxy-5,8,11-Eicosatrienoic Acid  (cytosol)
   Evidence: PMID 8651708

6. Unspecific Monooxygenase, EC 1.14.14.1
   Oxygen + H+ + NADPH + Arachidonate → H2O + NADP+ + 5,6-Epoxy-8,11,14-eicosatrienoic Acid  (cytosol)
   Genes: CYP3A43 or CYP2D6 or CYP3A5 or CYP2C18 or CYP2E1 or CYP2J2 or CYP19A1 or CYP1B1 or CYP2C9 or CYP2C8 or CYP1A1 or CYP1A2 or CYP4B1 or CYP2U1 or CYP3A4 or CYP3A7 or CYP2C19 or CYP2S1 or CYP4F11 or CYP4Z1 or CYP4F12 or CYP4X1 or CYP4F8 or CYP2B6 or CYP2F1 or CYP2A13 or CYP2A7 or CYP2A6

7. Unspecific Monooxygenase, EC 1.14.14.1
   Oxygen + H+ + NADPH + Arachidonate → H2O + NADP+ + 8,9-Epoxyeicosatrienoic Acid  (cytosol)
   Genes: CYP3A43 or CYP2D6 or CYP3A5 or CYP2C18 or CYP2E1 or CYP2J2 or CYP19A1 or CYP1B1 or CYP2C9 or CYP2C8 or CYP1A1 or CYP1A2 or CYP4B1 or CYP2U1 or CYP3A4 or CYP3A7 or CYP2C19 or CYP2S1 or CYP4F11 or CYP4Z1 or CYP4F12 or CYP4X1 or CYP4F8 or CYP2B6 or CYP2F1 or CYP2A13 or CYP2A7 or CYP2A6

8. HMR 0950, EC 1.14.14.1
   Oxygen + H+ + NADPH + Arachidonate → H2O + NADP+ + 11,12-Epoxyeicosatrienoic Acid  (cytosol)
   Genes: CYP3A43 or CYP2D6 or CYP3A5 or CYP2C18 or CYP2E1 or CYP2J2 or CYP19A1 or CYP1B1 or CYP2C9 or CYP2C8 or CYP1A1 or CYP1A2 or CYP4B1 or CYP2U1 or CYP3A4 or CYP3A7 or CYP2C19 or CYP2S1 or CYP4F11 or CYP4Z1 or CYP4F12 or CYP4X1 or CYP4F8 or CYP2B6 or CYP2F1 or CYP2A13 or CYP2A7 or CYP2A6

9. HMR 0954, EC 1.14.14.1
   Oxygen + H+ + NADPH + Arachidonate → H2O + NADP+ + 14,15-Epoxy-5,8,11-Eicosatrienoic Acid  (cytosol)
   Genes: CYP3A43 or CYP2D6 or CYP3A5 or CYP2C18 or CYP2E1 or CYP2J2 or CYP19A1 or CYP1B1 or CYP2C9 or CYP2C8 or CYP1A1 or CYP1A2 or CYP4B1 or CYP2U1 or CYP3A4 or CYP3A7 or CYP2C19 or CYP2S1 or CYP4F11 or CYP4Z1 or CYP4F12 or CYP4X1 or CYP4F8 or CYP2B6 or CYP2F1 or CYP2A13 or CYP2A7 or CYP2A6

10. Arachidonate 5-Lipoxygenase, EC 1.13.11.34
   Oxygen + 15S-Hydroperoxyeicosatetraenoate → Hydrogen Peroxide + 5(S),6(S)-Epoxy-15(S)-Hydroxy-7E,9E,11Z,13E-Eicosatetraenoic Acid Anion  (cytosol)
   Evidence: PMID 11323741, 9870464

11. Microsomal Epoxide Hydrolase, EC 3.3.2.9
   H2O + 5(S),6(S)-Epoxy-15(S)-Hydroxy-7E,9E,11Z,13E-Eicosatetraenoic Acid Anion ⇌ Lipoxin B4  (cytosol)
   Genes: EPHX2
   Evidence: PMID 11323741, 9870464

12. Microsomal Epoxide Hydrolase, EC 3.3.2.9
   H2O + 5(S),6(S)-Epoxy-15(S)-Hydroxy-7E,9E,11Z,13E-Eicosatetraenoic Acid Anion ⇌ Lipoxin A4  (cytosol)
   Genes: EPHX2
   Evidence: PMID 11323741, 9870464

13. Arachidonate 12-Lipoxygenase, EC 1.13.11.31
   15S-Hydroperoxyeicosatetraenoate ⇌ 14,15-Dihete  (cytosol)
   Genes: ALOX12
   Evidence: PMID 10224163

14. Arachidonate 5-Lipoxygenase, EC 1.13.11.34
   Oxygen + 2 14,15-Dihete → 2 Lipoxin B4  (cytosol)
   Evidence: PMID 11323741, 9870464

15. Arachidonate 5-Lipoxygenase, EC 1.13.11.34
   Oxygen + H+ + NADPH + Leukotriene A4 → H2O + NADP+ + 5(S),6(S)-Epoxy-15(S)-Hydroxy-7E,9E,11Z,13E-Eicosatetraenoic Acid Anion  (cytosol)
   Genes: ALOX12
   Evidence: PMID 10224163, 11323741, 9870464

16. Arachidonate 12-Lipoxygenase, EC 1.13.11.31
   Oxygen + 2 5-Hydroxyeicosatetraenoate → 2 Leukotriene B4  (endoplasmic reticulum)
   Evidence: PMID 1326548, 7929234

17. Glutathione Peroxidase, EC 1.11.1.9
   5(S)-Hydroperoxyeicosatetraenoic Acid + 2 Reduced Glutathione → H2O + Glutathione Disulfide (Oxidized Glutathione) + 5-Hydroxyeicosatetraenoate  (cytosol)
   Genes: GPX7 or PRDX6 or GPX8 or GPX4 or GPX2 or GPX6 or GPX3 or GPX5 or GPX1

18. Arachidonate 5-Lipoxygenase, EC 1.13.11.34
   Oxygen + 2 5-Hydroxyeicosatetraenoate → 2 5,15-Dihydroxyeicosatetraenoic Acid  (cytosol)
   Evidence: PMID 1326548, 7929234

19. Carbonyl Reductase (NADPH), EC 1.1.1.184
   NADP+ + 5-Hydroxyeicosatetraenoate ⇌ H+ + NADPH + 5-Oxo-(6E,8Z,11Z,14Z)-Eicosatetraenoic Acid  (cytosol)
   Genes: CBR3 or CBR1
   Evidence: PMID 1326548, 7929234

20. Arachidonate 12-Lipoxygenase, EC 1.13.11.31
   Oxygen + 2 5-Oxo-(6E,8Z,11Z,14Z)-Eicosatetraenoic Acid → 2 5-Oxo-12(S)-Hydroxy-Eicosa-6E,8Z,10E,14Z-Tetraenoate  (cytosol)
   Genes: ALOX12
   Evidence: PMID 1326548, 7929234

21. Carbonyl Reductase (NADPH), EC 1.1.1.184
   NADP+ + Leukotriene B4 ⇌ H+ + NADPH + 5-Oxo-12(S)-Hydroxy-Eicosa-6E,8Z,10E,14Z-Tetraenoate  (cytosol)
   Genes: CBR3 or CBR1
   Evidence: PMID 1326548, 7929234

22. HMR 0979, EC 1.14.14.1
   Oxygen + 2 5-Oxo-(6E,8Z,11Z,14Z)-Eicosatetraenoic Acid ⇌ 2 5-Oxo-6-Trans-Leukotriene B4  (cytosol)
   Evidence: PMID 1326548, 7929234

23. Carbonyl Reductase (NADPH), EC 1.1.1.184
   NADP+ + 5,12-Dihydroxy-6,8,10,14-Eicosatetraenoic Acid ⇌ H+ + NADPH + 5-Oxo-(6E,8Z,11Z,14Z)-Eicosatetraenoic Acid  (cytosol)
   Genes: DHRS4 or CBR1 or CBR3
   Evidence: PMID 7929234, 1326548

24. Arachidonate 12-Lipoxygenase, EC 1.13.11.31
   Oxygen + 2 5-Hydroxyeicosatetraenoate → 2 Leukotriene B4  (cytosol)
   Genes: ALOX12
   Evidence: PMID 1326548, 7929234

25. Glutathione Peroxidase, EC 1.11.1.9
   2 Reduced Glutathione + 5(S)-Hydroperoxyeicosatetraenoic Acid → H2O + Glutathione Disulfide (Oxidized Glutathione) + 5-Hydroxyeicosatetraenoate  (mitochondrion)
   Genes: GPX7 or PRDX6 or GPX8 or GPX4 or GPX2 or GPX6 or GPX3 or GPX5 or GPX1

26. Carbonyl Reductase (NADPH), EC 1.1.1.184
   NADP+ + 5-Hydroxyeicosatetraenoate ⇌ H+ + NADPH + 5-Oxo-(6E,8Z,11Z,14Z)-Eicosatetraenoic Acid  (mitochondrion)
   Genes: DHRS4
   Evidence: PMID 1326548, 7929234

27. Arachidonate 12-Lipoxygenase, EC 1.13.11.31
   Oxygen + 2 5-Oxo-(6E,8Z,11Z,14Z)-Eicosatetraenoic Acid → 2 5-Oxo-12(S)-Hydroxy-Eicosa-6E,8Z,10E,14Z-Tetraenoate  (mitochondrion)
   Evidence: PMID 1326548, 7929234

28. Carbonyl Reductase (NADPH), EC 1.1.1.184
   NADP+ + Leukotriene B4 ⇌ H+ + NADPH + 5-Oxo-12(S)-Hydroxy-Eicosa-6E,8Z,10E,14Z-Tetraenoate  (mitochondrion)
   Genes: DHRS4
   Evidence: PMID 1326548, 7929234

29. Arachidonate 12-Lipoxygenase, EC 1.13.11.31
   Oxygen + 2 5-Hydroxyeicosatetraenoate → 2 Leukotriene B4  (mitochondrion)
   Evidence: PMID 1326548, 7929234

30. Leukotriene-B4 20-Monooxygenase, EC 1.14.13.30
   Oxygen + H+ + NADPH + 5,12-Dihydroxy-6,8,10,14-Eicosatetraenoic Acid → H2O + NADP+ + 5,12,20-Trihete  (cytosol)
   Genes: CYP4F11 or CYP4F22 or CYP4F2 or CYP4F8 or CYP4F3
   Evidence: PMID 9837935, 2377602, 10224163

31. Arachidonate 15-Lipoxygenase, EC 1.13.11.33
   Oxygen + Arachidonate → 15S-Hydroperoxyeicosatetraenoate  (nucleus)
   Genes: ALOX15 or ALOX15B

32. Arachidonate 15-Lipoxygenase, EC 1.13.11.33
   Oxygen + Arachidonate → 15S-Hydroperoxyeicosatetraenoate  (endoplasmic reticulum)
   Genes: ALOX15 or ALOX15B

33. Arachidonate 15-Lipoxygenase, EC 1.13.11.33
   Oxygen + Arachidonate → 15S-Hydroperoxyeicosatetraenoate  (peroxisome)
   Genes: ALOX15 or ALOX15B

34. Arachidonate:Oxygen 12-Oxidoreductase, EC 1.13.11.31
   Arachidonate + Oxygen → 12-Hydroperoxyeicosa-5,8,10,14-tetraenoate  (extracellular space)
   Genes: ALOX12

35. Glutathione Peroxidase, EC 1.11.1.9
   12-Hydroperoxyeicosa-5,8,10,14-tetraenoate ⇌ (5Z,9E,14Z)-(8Xi,11R,12S)-11,12-Epoxy-8-Hydroxyicosa-5,9,14-Trienoate  (extracellular space)
   Genes: GPX5 or GPX6 or GPX7 or GPX3
   Evidence: PMID 10224163, 2377602, 3942774, 9837935

36. Arachidonate:Oxygen 12-Oxidoreductase, EC 1.13.11.31
   Oxygen + Arachidonate → 12-Hydroperoxyeicosa-5,8,10,14-tetraenoate  (endoplasmic reticulum)
   Genes: ALOX12

37. Arachidonate 12-Lipoxygenase, EC 1.13.11.31
   2 Reduced Glutathione + 12-Hydroperoxyeicosa-5,8,10,14-tetraenoate → H2O + 12-Hydroxyeicosatetraenoate + Glutathione Disulfide (Oxidized Glutathione)  (endoplasmic reticulum)
   Genes: ALOX12

38. Arachidonate 5-Lipoxygenase, EC 1.13.11.34
   Oxygen + 2 12-Hydroxyeicosatetraenoate → 2 Leukotriene B4  (endoplasmic reticulum)
   Evidence: PMID 10224163, 2377602, 9837935

39. Arachidonate 5-Lipoxygenase, EC 1.13.11.34
   Oxygen + 2 H+ + 12-Hydroxyeicosatetraenoate → H2O + Leukotriene B4  (endoplasmic reticulum)
   Genes: ALOX5
   Evidence: PMID 9837935, 2377602, 10224163

40. Arachidonate 12-Lipoxygenase, EC 1.13.11.31
   12-Hydroperoxyeicosa-5,8,10,14-tetraenoate + 2 Reduced Glutathione → H2O + Glutathione Disulfide (Oxidized Glutathione) + 12-Hydroxyeicosatetraenoate  (cytosol)
   Genes: ALOX12

41. Arachidonate 5-Lipoxygenase, EC 1.13.11.34
   Oxygen + 2 12-Hydroxyeicosatetraenoate → 2 Leukotriene B4  (cytosol)
   Evidence: PMID 10224163, 2377602, 9837935

Genes: ALOX12, EPHX2, CBR3, CBR1, DHRS4, GPX5, GPX6, GPX7, GPX3, CYP3A43, CYP2D6, CYP3A5, CYP2C18, CYP2E1, CYP2J2, CYP19A1, CYP1B1, CYP2C9, CYP2C8, CYP1A1, CYP1A2, CYP4B1, CYP2U1, CYP3A4, CYP3A7, CYP2C19, CYP2S1, CYP4F11, CYP4Z1, CYP4F12, CYP4X1, CYP4F8, CYP2B6, CYP2F1, CYP2A13, CYP2A7, CYP2A6, PRDX6, GPX8, GPX4, GPX2, GPX1, CYP4F22, CYP4F2, CYP4F3, ALOX15, ALOX15B, ALOX5